# 1D-myo-Inositol 3,4,5,6-tetrakisphosphate
KEGG compound C04520
Also called: D-myo-Inositol 3,4,5,6-tetrakisphosphate; Inositol 3,4,5,6-tetrakisphosphate

[Properties]
  Formula: C6H16O18P4
  Exact mass: 499.9287
  Mol weight: 500.08

[Reactions]
  ATP + 1D-myo-Inositol 3,4,5,6-tetrakisphosphate <=> ADP + 1D-myo-Inositol 1,3,4,5,6-pentakisphosphate (R03479, EC 2.7.1.134)

[Pathways]
  Inositol phosphate metabolism (map00562)
  Metabolic pathways (map01100)

[Cross-references]
  PubChem: 7132
  ChEBI: 15844
  PDB-CCD: 4MY[PDBj]
  J-GLOBAL: J709.342J
